4-chloro-2-(imidazolin-2-yl)isoindoline
Mus musculus, Comparative Toxicogenomics Database, MeSH C097364

4-chloro-2-(imidazolin-2-yl)isoindoline results in increased activity of protein:
- Taar1 (PMID 19725810)

Interactions in context:
- [4-chloro-2-(imidazolin-2-yl)isoindoline results in increased activity of TAAR1 protein] which results in increased abundance of Cyclic AMP (PMID 19725810)
